ADGRE5 (CD97 molecule)
Signalling relations curated in SPIKE. Organism: Homo sapiens.

- Member of: Adhesion GPCRs (family)
- Upstream: MYC inhibits (-) ADGRE5 by transcription regulation. MYC putative target genes [Zeller 2006, PMID 17093053]
- Upstream: SP1 activates (+) ADGRE5 by transcription regulation [Wobus 2008, PMID 18329191]
- Interacts with: SRC [PMID 17474147]